Kinetic measurements of one enzymatic reaction
Methanobacterium formicicum: formate dehydrogenase (EC 1.17.1.9).
  forward direction; pH 7.5; concentration(Formate) 0.01333 M, Vmax 0.00025 ± 3.333e-05 katal g^-1, Km(Coenzyme F420) 9e-06 ± 3e-06 M, concentration(Coenzyme F420) 5e-06 to 3.5e-05 M, concentration(unknown compound) 0.003 mg/ml

Reaction: Formate + Coenzyme F420 <-> H+ + CO2 + Reduced coenzyme F420 (SABIO-RK)